Slco1a5 (MGI:MGI:1351865)
Organism: Mus musculus
Type: Gene Ontology causal activity model

Annotated activities:
- Slco1a5 has bile acid transmembrane transporter activity [sequence orthology: PMID 11093941]
Other statements:
- Slco1a5 (located in plasma membrane) [sequence orthology: PMID 11093941]